Pathway figure: Whole-Genome analysis of Bacillus subtilis NRCB002 and characterization of its metabolite acetoin as a plant growth stimulant
Paper: Whole-Genome analysis of Bacillus subtilis NRCB002 and characterization of its metabolite acetoin as a plant growth stimulant. Yu Song, et al. AIMS Microbiol. 2025;11(3). PMC12511955, F3

Caption: Acetoin metabolism pathway of Bacillus subtilis subsp. subtilis NRCB002 genome. *Note: Black: Compounds; Red: Enzymes; NAD+: Nicotinamide adenine dinucleotide (oxidized form); NADH: Nicotinamide adenine dinucleotide (reduced form); ATP: Adenosine triphosphate; and ADP: Adenosine Diphosphate
